MNXR186476: reaction in the MetaNetX namespace

Reaction: 2,3-bis-O-(phytanyl)-sn-glycerol 1-phosphate (MNXM145628) + 16 Oxidized-ferredoxins (MNXM588581) = 16 H(+) (MNXM1) + 16 Reduced-ferredoxins (MNXM681091) + 2,3-bis-O-(geranylgeranyl)-sn-glycerol 1-phosphate (MNXM741317)
Mass and charge balanced.

The same reaction in each source database:
- ModelSEED rxn45744: 16 Oxidized-ferredoxins + 2,3-Bis-(O-phytanyl)-sn-glycerol 1-phosphate = 16 H+ + 2,3-Bis-O-(geranylgeranyl)glycerol 1-phosphate + 16 Reduced-ferredoxins
